Reaction: 2-hydroxy-1,4-benzoquinone + 2 H(+) + chloride = 5-Chloro-1,2,4-trihydroxybenzene
Mass and charge balanced.

The same reaction in each source database:
- KEGG: 5-Chloro-1,2,4-trihydroxybenzene <=> 2-Hydroxy-1,4-benzoquinone + Hydrochloric acid
- MetaCyc: 5-chlorohydroxyquinol => 2-hydroxy-1,4-benzoquinone + chloride + 2 H+

Names: 5-chloro-1,2,4-trihydroxybenzene chloride-lyase
EC numbers: 4.5.1; 4.5.1.-
Source identifiers: KEGG R05388, MetaCyc RXN-10136
MetaNetX MNXR195835
